A KEGG ortholog group

Reactions catalysed
  Carboxyspermidine <=> Spermidine + CO2 (R09081)
  Carboxynorspermidine <=> Norspermidine + CO2 (R09082)

Pathways
  Arginine and proline metabolism (map00330)
  Metabolic pathways (map01100)

Functional classification
  Enzymes > 4. Lyases > 4.1  Carbon-carbon lyases > 4.1.1  Carboxy-lyases > 4.1.1.96  this ortholog

Name of this ortholog: carboxynorspermidine decarboxylase
KEGG ortholog K13747
Symbol: nspC
EC: 4.1.1.96

Cross-references
  COG: COG0019

References
  Lee J et al. An alternative polyamine biosynthetic pathway is widespread in bacteria and essential for biofilm formation in Vibrio cholerae. J Biol Chem 284:9899-907 (2009) doi:10.1074/jbc.M900110200
